CBL9, calcineurin B-like protein 9 (Arabidopsis thaliana)
=========================================================

Lipid-related gene in the LIPID MAPS Proteome Database (LMP009983). Gene ID 834756. UniProt Q9LTB8.

Synonyms: ATCBL9; calcineurin B-like protein 9; CBL9; K14A3.5; K14A3_5
Alternate names: calcineurin B-like protein 9
Disruption Phenotype: Hypersensitivity to abscisic acid in the early developmental stages. {ECO:0000269 PubMed:15208400}.
Function: Acts as a calcium sensor involved in abscisic acid (ABA) signaling and stress-induced ABA biosynthesis pathways. Contributes to the regulation of early stress-related CBF/DREB transcription factors. CBL proteins interact with CIPK serine- threonine protein kinases. Binding of a CBL protein to the regulatory NAF domain of a CIPK protein lead to the activation of the kinase in a calcium-dependent manner. May function as a negative regulator of stress and ABA responses. Mediates the activation of AKT1 by CIPK proteins (CIPK6, CIPK16, and CIPK23) in response to low potassium conditions and in the context of stomatal movement. Involved in the calcium-dependent regulation by CIPK26 of reactive oxygen species production by the NADPH oxidase RBOHF. The CBL9/CIPK3 complex acts in the regulation of abscisic acid response in seed germination. {ECO:0000269 PubMed:15208400, ECO:0000269 PubMed:16814720, ECO:0000269 PubMed:17898163, ECO:0000269 PubMed:17922773, ECO:0000269 PubMed:19825536, ECO:0000269 PubMed:23335733}.
Induction: By drought, cold, salt and abscisic acid (ABA) treatments. {ECO:0000269 PubMed:15208400}.
Ptm: Both N-myristoylation and calcium-mediated conformational changes are essential for its function. {ECO:0000250}.
Similarity: Belongs to the calcineurin regulatory subunit family. {ECO:0000305}.
Similarity: Contains 4 EF-hand domains. {ECO:0000255 PROSITE- ProRule:PRU00448}.
Subcellular Location: Cell membrane {ECO:0000269 PubMed:16814720, ECO:0000269 PubMed:17922773, ECO:0000269 PubMed:19832944, ECO:0000269 PubMed:23335733, ECO:0000269 PubMed:23482856}; Lipid- anchor {ECO:0000269 PubMed:16814720, ECO:0000269 PubMed:17922773, ECO:0000269 PubMed:19832944, ECO:0000269 PubMed:23335733, ECO:0000269 PubMed:23482856}. Note=Plasma membrane localization abolished by 2-bromopalmitate (2-BP) treatment.
Subunit: Homodimer (By similarity). Part of a K(+)-channel calcium-sensing kinase/phosphatase complex composed by a calcium sensor CBL (CBL1, CBL2, CBL3 or CBL9), a kinase CIPK (CIPK6, CIPK16 or CIPK23), a phosphatase PP2C (AIP1) and a K(+)-channel (AKT1). Interacts with CIPK1, CIPK3, CIPK6, CIPK8, CIPK16, CIPK18, CIPK21, CIPK23, CIPK24 and CIPK26. {ECO:0000250, ECO:0000269 PubMed:14730064, ECO:0000269 PubMed:16814720, ECO:0000269 PubMed:17898163, ECO:0000269 PubMed:17922773, ECO:0000269 PubMed:19825536, ECO:0000269 PubMed:21685179, ECO:0000269 PubMed:23335733}.
Tissue Specificity: Ubiquitous. Colocalized with CIPK23 in root tips and vascular bundles in the stem and the leaf, as well as in guard cells and root hairs. {ECO:0000269 PubMed:15208400, ECO:0000269 PubMed:16814720, ECO:0000269 PubMed:17922773}.